# TAF12
Organism: Homo sapiens

Complexes listed under this subunit:
- ATF7-TAF12 complex: ATF7, TAF12 [CORUM; PMID 15735663]
- TAF4-TAF12 subcomplex of TFIID complex: TAF4 x2, TAF12 x2 [CORUM, Compleat, PDB; PMID 12237304; PDB:1h3o]